2-Oxo-1,2-dihydroquinoline-4-carboxylate (cpd16521) in ModelSEED biochemistry

formula C10H6NO3, charge -1, mass 188.0; SMILES O=C([O-])c1cc(=O)[nH]c2ccccc12; InChIKey MFSHNFBQNVGXJX-UHFFFAOYSA-M

KEGG C16715; MetaCyc CPD-11292; ChEBI 58878

Formed in:
- H2O + Cinchonic acid + A <=> AH2 + 2-Oxo-1,2-dihydroquinoline-4-carboxylate (rxn12006, EC 1.3.99.19)
- H2O + Cinchonic acid + Acceptor <=> 2-Oxo-1,2-dihydroquinoline-4-carboxylate + Donor-H2 (rxn17235, EC 1.3.99.19)
- H2O + Cinchonic acid + Sulfur-Acceptors <=> 2 H+ + 2-Oxo-1,2-dihydroquinoline-4-carboxylate + Donor-H2 (rxn48943)